Text mining of the figure suggests these Homo sapiens genes: RHO, PTEN, BAD, BAX
Text mining of the figure suggests these Mus musculus genes: Rho, Pten, Bad, Bax, Bc1

Caption: Rho GTPase signaling pathways regulating neuronal survival. Rho activates a downstream ROCK/PTEN pathway that indirectly inactivates the pro-survival protein Akt to suppress neuronal survival. Rho can also function to provoke apoptosis via activation of either p38- or JNK-dependent signaling pathways which elicit apoptosis through activation of pro-apoptotic members of the Bcl-2 family of proteins. In opposition to Rho, Rac signals through PI3K to activate Akt to enhance neuronal survival. Rac can also promote neuronal survival via activation of PAK and enhanced ERK-dependent stimulation of pro-survival members of the Bcl-2 family of proteins.
Paper: Rho family GTPases: key players in neuronal development, neuronal survival, and neurodegeneration. Trisha R. Stankiewicz, et al. Front Cell Neurosci. 2014;8:314. PMC4187614, F2
Pathway figure: Rho GTPase signaling pathways regulating neuronal survival
